Reaction: L-serine residue (CHEBI:29999) + ATP(4-) (CHEBI:30616) => ADP(2-) (CHEBI:87518) + O-phospho-L-serine(2-) residue (CHEBI:83421)

Catalytic residues:
- Lys254 (Lys1246 in PDB 1jm6 chain A, CATH 3.30.565.10): metal ligand
- Asn255 (Asn1247 in PDB 1jm6 chain A, CATH 3.30.565.10): metal ligand
- Glu251 (Glu1243 in PDB 1jm6 chain A, CATH 3.30.565.10): metal ligand, proton shuttle (general acid/base)
- His247 (His1239 in PDB 1jm6 chain A, CATH 3.30.565.10): electrostatic stabiliser

Mechanism proposal 1 (rating 3 of 3): One proposed mechanism is a general base mechanism. Glu251 deprotonates the targeted serine residue of the pyruvate dehydrogenase E1 subunit and promotes its nucleophilic attack on the terminal phosphate of ATP. His247 polarises Glu243 to allow deprotonation. Magnesium ion coordinated to Asp helps in positioning of the ATP and promotes the nucleophilic attack. There is also evidence to suggest Glu251 alongside Asn255 and Lys254 in fact coordinates to a magnesium ion while His247 is the base catalyst. Therefore, it is still unclear of the exact mechanism pyruvate dehydrogenase kinase has.
Step 1. 
References: (PMID:11278487); (PMID:11483605); (PMID:15629119)

The enzyme is [pyruvate dehydrogenase (acetyl-transferring)] kinase (EC 2.7.11.2), M-CSA entry 603. Reference protein: Pdk2 (Q64536) of Rattus norvegicus (Rat).
Mitochondrial Pyruvate Dehydrogenase kinase (PDK) regulates the activity of Pyruvate dehydrogenase complex (PDC) by phosphorylating a serine residue at the E1 subunit and thus inactivating it. Mitochondrial PDK is in a family of serine protein kinases that lacks sequence similarity with all other eukaryotic protein kinase but show similarity with key motifs of prokaryotic histidine protein kinases and a family of eukaryotic ATPases. In mammals, 4 isozymes of PDK have been found, PDK1, PDK2, PDK3, PDK4. PDK2 is found in many tissues but is low in amount in lung and spleen. It only phosphorylates site 2 and 3 serine residue of the E1 subunit.
